Curated chemical-gene interactions, Comparative Toxicogenomics Database
Organism: Clarias gariepinus

Interactions in context:
- [Hexachlorobenzene co-treated with Hexachlorocyclohexane co-treated with Polychlorinated Biphenyls co-treated with 2,4-dichlorophenol co-treated with the compound] results in increased expression of CYP1A protein (PMID 16152969)

Compound: 2,4,6-trichlorophenol (MeSH C024564)
